MNXR159836: Long O-antigen consisting of 25 repeat units group O:13 to lipopolysaccharide ligase

Reaction: Extracellular lipopolysaccharide group O:13 with a long O antigen polysaccharide + undecaprenyl diphosphate = Periplasmic O antigen group O:13 polysaccharide with a long chain length (25 repeat units) + Core oligosaccharide lipid A
Not balanced or not checked.
Compounds:
- Extracellular lipopolysaccharide group O:13 with a long O antigen polysaccharide (MNXM1092084; biggM:LPS13__L)
- undecaprenyl diphosphate (MNXM1364680; chebi:53042), C55H92O7P2, charge 0, SMILES CC(C)=CCCC(C)=CCCC(C)=CCCC(C)=CCCC(C)=CCCC(C)=CCCC(C)=CCCC(C)=CCCC(C)=CCCC(C)=CCCC(C)=CCOP(=O)(O)OP(=O)(O)O
- Periplasmic O antigen group O:13 polysaccharide with a long chain length (25 repeat units) (MNXM1092292; biggM:OA13__L)
- Core oligosaccharide lipid A (MNXM47647; biggM:colipa), C176H307N2O100P4, charge -7, SMILES CCCCCCCCCCCCCC(=O)OC(CCCCCCCCCCC)CC(=O)OC1C(NC(=O)CC(CCCCCCCCCCC)OC(=O)CCCCCCCCCCC)C(OCC2OC(OP(=O)([O-])O)C(NC(=O)CC(O)CCCCCCCCCCC)C(OC(=O)CC(O)CCCCCCCCCCC)C2O)OC(COC2(C(=O)[O-])CC(OC3(C(=O)[O-])CC(OC4(C(=O)[O-])CC(O)C(O)C(C(O)CO)O4)C(OC4OC(C)C(O)C(O)C4O)C(C(O)CO)O3)C(OC3OC(C(O)CO)C(OP(=O)([O-])O)C(OC4OC(C(O)COC5OC(C(O)CO)C(O)C(O)C5O)C(OP(=O)([O-])O)C(OC5OC(COC6OC(CO)C(O)C(O)C6O)C(O)C(OC6OC(CO)C(O)C(O)C6OC6OC(COC7OC(C(O)CO)C(O)C(O)C7O)C(O)C(O)C6O)C5O)C4O)C3O)C(C(O)CO)O2)C1OP(=O)([O-])O

The same reaction in each source database:
- BiGG OA13LL (Long O-antigen consisting of 25 repeat units group O:13 to lipopolysaccharide ligase): H+ + Undecaprenyl diphosphate + Extracellular lipopolysaccharide group O:13 with a long O antigen polysaccharide = Core oligosaccharide lipid A + Periplasmic O antigen group O:13 polysaccharide with a long chain length (25 repeat units)
